# rupatadine
Type: synthetic organic, approved drug

Targets:
1. H1 receptor [HRH1] (antagonist, selective; pIC50 8.4; human; PMID 16220969)
2. H1 receptor (antagonist; pKi 7.0; guinea pig; PMID 8996188)
3. PAF receptor [PTAFR] (antagonist; pKi 5.4; human; PMID 16220969)